Relations of Homo sapiens LINC01579 in Comparative Toxicogenomics Database, through Pathway Commons

LINC01579 is affected by aflatoxin B1 [PMID 30157460].